Ubiquitination by the SIFI complex composed of UBR4 and KCMF1 (Human).
Organism: Homo sapiens
Type: Gene Ontology causal activity model

Activities in causal order:
1. ubiquitin conjugating enzyme activity, enabled by UBE2A [direct assay: PMID 38297121]
   part of: protein K48-linked ubiquitination [PMID 38297121]
   directly positively regulates (+) step 2 (KCMF1 ubiquitin protein ligase activity) [direct assay: PMID 38297121]
2. ubiquitin protein ligase activity, enabled by KCMF1 [direct assay: PMID 38297121]
   occurs in: cytoplasm [PMID 38297121]
   part of: proteasome-mediated ubiquitin-dependent protein catabolic process [PMID 38297121]
   provides input for step 3 (UBR4 ubiquitin-ubiquitin ligase activity) [direct assay: PMID 38297121]
3. ubiquitin-ubiquitin ligase activity, enabled by UBR4 [direct assay: PMID 40328314]
   occurs in: cytoplasm [PMID 38297121]
   part of: proteasome-mediated ubiquitin-dependent protein catabolic process [PMID 38297121]

Gene products: KCMF1, UBE2A, UBR4